One subsystem of Irani2015 - Genome-scale metabolic model of P.pastoris N-glycosylation (BioModels BIOMD0000001096), a genome-scale metabolic model of Komagataella pastoris: 17 reactions and 20 genes.

- alpha-D-Glucose 1-phosphate_C6H13O9P + UTP_C9H15N2O15P3 <-> Diphosphate_H4O7P2 + UDP-glucose_C15H24N2O17P2 in the cytosol. UTP:alpha-D-glucose-1-phosphate uridylyltransferase, encoded by PAS_chr1-3_0122.
- UDP-glucose_C15H24N2O17P2 -> H+_H + UDP_C9H14N2O12P2 + Glycogen_C24H42O21 in the cytosol. UDP-glucose:glycogen, encoded by (PAS_chr4_0847) or (PAS_chr3_0781).
- Orthophosphate_H3O4P + Glycogen_C24H42O21 -> alpha-D-Glucose-1-phosphate in the cytosol. 1,4-alpha-D-Glucan:orthophosphate alpha-D-glucosyltransferase, encoded by PAS_chr2-1_0173.
- H2O_H2O + Glycogen_C24H42O21 -> alpha-D-Glucose_C6H12O6 in the cytosol. Dextrin 6-alpha-D-glucanohydrolase, encoded by (PAS_chr4_0579) or (PAS_chr2-2_0437).
- alpha-D-Glucose_C6H12O6 + Amylose_(C6H10O5)n -> Maltose_C12H22O11 in the cytosol. 1,4-alpha-D-Glucan:1,4-alpha-D-glucan 4-alpha-D-glycosyltransferase, encoded by PAS_chr2-2_0437.
- H2O_H2O + Maltose_C12H22O11 -> 2 alpha-D-Glucose_C6H12O6 in the cytosol. maltose glucohydrolase, no gene assigned.
- alpha-D-Glucose 6-phosphate_C6H13O9P + UDP-glucose_C15H24N2O17P2 -> UDP_C9H14N2O12P2 + alpha,alpha'-Trehalose 6-phosphate_C12H23O14P in the cytosol. UDPglucose:D-glucose-6-phosphate 1-alpha-D-glucosyltransferase, encoded by PAS_c131_0017 and PAS_chr2-1_0739 and PAS_chr1-3_0054.
- H2O_H2O + alpha,alpha'-Trehalose 6-phosphate_C12H23O14P -> Orthophosphate_H3O4P + alpha,alpha-Trehalose_C12H22O11 in the cytosol. Trehalose-6-phosphate phosphohydrolase, encoded by PAS_chr1-3_0054.
- H2O_H2O + alpha,alpha-Trehalose_C12H22O11 -> 2 alpha-D-Glucose_C6H12O6 in the cytosol. alpha,alpha-trehalose glucohydrolase, encoded by PAS_chr4_0816.
- Orthophosphate_H3O4P + Starch_(C12H20O10)n -> Amylose_(C6H10O5)n + D-Glucose 1-phosphate_C6H13O9P in the cytosol. 1,4-alpha-D-Glucan:orthophosphate alpha-D-glucosyltransferase, encoded by PAS_chr2-1_0173.
- UDP-glucose_C15H24N2O17P2 -> UDP_C9H14N2O12P2 + 1,3-beta-D-Glucan_(C6H10O5)n in the cytosol. UDPglucose:1,3-beta-D-glucan 3-beta-D-glucosyltransferase, encoded by (PAS_chr2-1_0661) or (PAS_chr1-3_0225) or (PAS_chr2-1_0263).
- H2O_H2O + 1,3-beta-D-Glucan_(C6H10O5)n -> alpha-D-Glucose_C6H12O6 in the cytosol. 1,3-beta-Glucan glucohydrolase, encoded by (PAS_chr1-4_0082) or (PAS_chr2-1_0454) or (PAS_chr4_0692).
- H2O_H2O + Cellobiose_C12H22O11 -> 2 beta-D-Glucose_C6H12O6 in the cytosol. cellobiose glucohydrolase, encoded by PAS_chr4_0013.
- alpha,alpha-Trehalose_C12H22O11 + H2O_H2O -> 2 alpha-D-Glucose_C6H12O6 in the extracellular. alpha,alpha-trehalose glucohydrolase, encoded by PAS_chr4_0342.
- H2O_H2O + Starch_(C12H20O10)n -> alpha-D-Glucose_C6H12O6 in the cytosol. 1,4-alpha-D-Glucan glucohydrolase, encoded by PAS_chr4_0579.
- H2O_H2O + Starch_(C12H20O10)n -> alpha-D-Glucose_C6H12O6 + Amylose_(C6H10O5)n in the cytosol. Dextrin 6-alpha-D-glucanohydrolase, encoded by PAS_chr2-2_0437.
- alpha-D-Glucose 1-phosphate_C6H13O9P <-> alpha-D-Glucose 6-phosphate_C6H13O9P in the cytosol. alpha-D-Glucose 1-phosphate 1,6-phosphomutase, encoded by (PAS_chr1-4_0264) or (PAS_chr2-1_0771).

Genes: PAS_chr2-1_0173, PAS_chr4_0847, PAS_chr3_0781, PAS_c131_0017, PAS_chr2-1_0739, PAS_chr1-3_0054, PAS_chr2-2_0437, PAS_chr2-1_0661, PAS_chr1-3_0225, PAS_chr2-1_0263, PAS_chr1-3_0122, PAS_chr4_0013, PAS_chr4_0816, PAS_chr4_0342, PAS_chr4_0579, PAS_chr1-4_0082, PAS_chr2-1_0454, PAS_chr4_0692, PAS_chr1-4_0264, PAS_chr2-1_0771

Subsystem: Starch and sucrose metabolism